Reaction: 3 Malonyl-CoA + 4-Coumaroyl-CoA <-> 4 Coenzyme A + 4 CO2 + 3,4',5-Trihydroxystilbene (SABIO-RK)